RHEA:40123: an omega-hydroxy fatty acid + reduced [NADPH--hemoprotein reductase] + O2 = an omega-oxo fatty acid + oxidized [NADPH--hemoprotein reductase] + 2 H2O + H(+)

Left side:
- an omega-hydroxy fatty acid [ω-hydroxy fatty acid anion]: CHEBI:76307; formula C2H3O3R, charge -1; SMILES O=C([O-])*CO
- reduced [NADPH--hemoprotein reductase]: GENERIC:11964; reactive part FMNH2 (CHEBI:57618)
- O2 [dioxygen]: CHEBI:15379; formula O2, charge 0; SMILES O=O
Right side:
- an omega-oxo fatty acid [ω-oxo fatty acid anion]: CHEBI:76309; formula C2HO3R, charge -1; SMILES O=C*C(=O)[O-]
- oxidized [NADPH--hemoprotein reductase]: GENERIC:11965; reactive part FMN (CHEBI:58210)
- H(+) [hydron]: CHEBI:15378; formula H, charge 1; SMILES [H+]
- 2 x H2O [water]: CHEBI:15377; formula H2O, charge 0; SMILES O
Reaction SMILES (left to right): O=C([O-])*CO.CC1=C(C)C=C2C(=C1)NC1=C(NC(=O)NC1=O)N2C[C@H](O)[C@H](O)[C@H](O)COP(=O)([O-])[O-].O=O>>O=C*C(=O)[O-].CC1=C(C)C=C2C(=C1)/N=C1/C(=O)[N-]C(=O)N=C1N2C[C@H](O)[C@H](O)[C@H](O)COP(=O)([O-])[O-].[H]O[H].[H]O[H].[H+]
Status: approved, chemically balanced.
General form of 3 reaction(s):
- 22-hydroxydocosanoate + reduced [NADPH--hemoprotein reductase] + O2 = 22-oxodocosanoate + oxidized [NADPH--hemoprotein reductase] + 2 H2O + H(+) (RHEA:39055)
- 26-hydroxyhexacosanoate + reduced [NADPH--hemoprotein reductase] + O2 = 26-oxohexacosanoate + oxidized [NADPH--hemoprotein reductase] + 2 H2O + H(+) (RHEA:39059)
- 20-hydroxy-(5Z,8Z,11Z,14Z)-eicosatetraenoate + reduced [NADPH--hemoprotein reductase] + O2 = 20-oxo-(5Z,8Z,11Z,14Z)-eicosatetraenoate + oxidized [NADPH--hemoprotein reductase] + 2 H2O + H(+) (RHEA:39767)

Literature: PMID:18182499, PMID:15716582
